Equation: phylloquinone + [protein]-disulfide + H2O = 2,3-epoxyphylloquinone + [protein]-dithiol
Left side:
- phylloquinone: CHEBI:18067; formula C31H46O2, charge 0; SMILES CC1=C(C/C=C(\C)CCC[C@H](C)CCC[C@H](C)CCCC(C)C)C(=O)c2ccccc2C1=O
- [protein]-disulfide: GENERIC:10593; reactive part L-cystine residue (CHEBI:50058)
- H2O [water]: CHEBI:15377; formula H2O, charge 0; SMILES O
Right side:
- 2,3-epoxyphylloquinone: CHEBI:15759; formula C31H46O3, charge 0; SMILES C/C(=C\CC12OC1(C)C(=O)c1ccccc1C2=O)CCC[C@H](C)CCC[C@H](C)CCCC(C)C
- [protein]-dithiol: GENERIC:10594; reactive part L-cysteine residue (CHEBI:29950, position C1); reactive part L-cysteine residue (CHEBI:29950, position C2)
Reaction SMILES (left to right): CC1=C(C/C=C(\C)CCC[C@H](C)CCC[C@H](C)CCCC(C)C)C(=O)C2=C(/C=C\C=C/2)C1=O.*N[C@@H](CSSC[C@H](N*)C(*)=O)C(*)=O.[H]O[H]>>C/C(=C\CC12OC1(C)C(=O)C1=C(/C=C\C=C/1)C2=O)CCC[C@H](C)CCC[C@H](C)CCCC(C)C.*N[C@@H](CS)C(*)=O.*N[C@@H](CS)C(*)=O
Status: approved, chemically balanced.

Enzymes curated in Swiss-Prot (8 proteins, 5 organisms):
- Homo sapiens (Human): VKORC1L1 (Q8N0U8; physiological direction right-to-left; experimental; PMID:21367861, PMID:23928358, PMID:24532791); VKORC1 (Q9BQB6; physiological direction right-to-left; experimental; PMID:15879509, PMID:16270630, PMID:20978134, PMID:22923610, PMID:33154105)
- Mus musculus (Mouse): Vkorc1l1 (Q6TEK5; experimental; PMID:23928358); Vkorc1 (Q9CRC0; physiological direction right-to-left; experimental; PMID:15879509)
- Rattus norvegicus (Rat): Vkorc1l1 (Q6TEK3; experimental; PMID:23928358); Vkorc1 (Q6TEK4; physiological direction right-to-left; experimental; PMID:15640149, PMID:23772386, PMID:23928358)
- Takifugu rubripes (Japanese pufferfish) (Fugu rubripes): vkorc1l1 (Q6TEK8; physiological direction right-to-left; experimental; PMID:33154105)
- Bos taurus (Bovine): VKORC1 (Q6B4J2; physiological direction right-to-left; by similarity)

Literature: PMID:16677080, PMID:24532791, PMID:23928358, PMID:23772386, PMID:23618698, PMID:15640149, PMID:22923610, PMID:16270630, PMID:17182266, PMID:646989, PMID:6733086, PMID:15879509, PMID:20978134, PMID:3857611

Enzyme classification: EC 1.17.4.4, vitamin-K-epoxide reductase (warfarin-sensitive)
Cross-references: MetaCyc 1.1.4.1-RXN; KEGG R03511
Rhea entry RHEA:13817.
